Cymarin
KEGG compound C08859
Also called: Strophanthidin 3-O-beta-D-cymaroside

[Properties]
Formula: C30H44O9
Exact mass: 548.2985
Mol weight: 548.66

[Classification]
Compounds with biological roles > Steroids > 23-Carbon atoms > Cardanolide derivatives
Lipids > ST  Sterol lipids > ST01 Sterols > ST0112 Cardanolides and derivatives
Phytochemical compounds > Terpenoids > Steroids > Cardanolide
Glycosides > O-glycosides > Cardiac glycosides
Anatomical Therapeutic Chemical (ATC) classification > C CARDIOVASCULAR SYSTEM > C01 CARDIAC THERAPY > C01A CARDIAC GLYCOSIDES > C01AC Strophanthus glycosides > C01AC03 Cymarin
Drug groups > Cardiovascular agent > DG01703  Cardiotonic > DG01698  Cardiac glycoside > DG01743  Strophantus glycoside

[Comment]
ATC code: C01AC03
Drug group: DG01743

[Cross-references]
CAS: 508-77-0
PubChem: 11052
KNApSAcK: C00003613
NIKKAJI: J6.241C
